Temporal proteomic analyses of human lung cells distinguish high pathogenicity influenza viruses and coronaviruses from low pathogenicity viruses
Temporal proteomic analyses of human lung cells distinguish high pathogenicity influenza viruses and coronaviruses from low pathogenicity viruses. Mahamud-ur Rashid, et al. Front Microbiol. 2022;13:994512. PMC9589293, F2

Top MRC-5 pathways affected by OC43 infection at 12 hpi. Proteins and their levels of dysregulation were uploaded into Ingenuity Pathway Analysis (IPA) and top pathways constructed. (A) The “cardiovascular disease, hematological disease, and metabolic disease” network. (B) The “carbohydrate metabolism, lipid metabolism, and small molecule biochemistry” network. Protein levels at 24 and at 48 hpi were overlaid onto these pathways (smaller diagrams at right). Upregulated proteins depicted in red, downregulated in green, insignificantly regulated in gray, direct interactions shown with solid lines, and indirect interactions depicted with dashed lines. Molecular types as indicated in key.

Candidate Homo sapiens genes, from OCR of the figure and alias matching: TBC1D8, MAP4, ITIH6, MAP2, MAP2K1, IPO11, AGTPBP1, CCDC146, VDAC1, ANKS1A, ZNF135, BST1, BSG, HTATSF1, HMOX1, UBC, ARHGAP29, EGFR, ZNF227, RAG1, NAA10, GSK3B, ALB, HMGCR, RSAD1, SMAD4, MIB2, ALKBH5, ARFRP1, UBA2, TMUB1, PNLIP, AR, SCD, CASP8AP2, NLRP1, PNLIPRP2, BCAS3, DKK3, CGA, COX7C, MAF, ZNF12, ARHGAP28
Candidate Mus musculus genes, from OCR of the figure and alias matching: Tbc1d8, Map4, Itih6, Map2, Map2k1, Ipo11, Agtpbp1, Ccdc146, Vdac1, Bst1, Bsg, ras, Htatsf1, Hmox1, Ubc, Arhgap29, Egfr, Rag1, Naa10, Gsk3b, Alb, Hmgcr, Rsad1, Smad4, Mib2, Alkbh5, Arfrp1, Uba2, Tmub1, Pnlip, H3, Ar, Casp8ap2, Pnliprp2, Bcas3, Dkk3, Cga, Cox7c, Maf, pogo, asa, Arhgap28
